Organism: Mus musculus

Receptors in cell-cell communication lists:
Acvr1b (Activin receptor type-1B): listed by Baccin 2020, Cain 2020, CellTalkDB, ConnectomeDB2025, NicheNet v1, OmniPath ligrecextra, Skelly 2018, Yuzwa 2016; inferred from the human pair; stimulation; Cytokine; secreted ligand; curators' verdict: not expressed; PMID 15196700, 32515349, 7890768, 35005539, 9605406, 8167568, 8397373, 16189514, 22267736
Acvr2a (Activin receptor type-2A): listed by Baccin 2020, Cain 2020, CellTalkDB, ConnectomeDB2025, NicheNet v1, OmniPath ligrecextra, Skelly 2018, Yuzwa 2016; inferred from the human pair; stimulation; Cytokine; secreted ligand; curators' verdict: correct; PMID 12466190, 15196700, 35643319, 9032295, 11266516, 9605406, 8389764, 11266510, 1646080, 24018044, 10746731
Acvr2b (Activin receptor type-2B): listed by Baccin 2020, Cain 2020, CellTalkDB, ConnectomeDB2025, NicheNet v1, OmniPath ligrecextra, Skelly 2018, Yuzwa 2016; inferred from the human pair; stimulation; Cytokine; secreted ligand; curators' verdict: correct; PMID 9202237, 35005539, 16446785, 23331499, 8622651, 20860622, 22267736
Acvr1 (Activin receptor type-1): listed by Baccin 2020, Cain 2020, ConnectomeDB2025, Ding 2016, NicheNet v1, OmniPath ligrecextra, Skelly 2018; inferred from the human pair; stimulation; Cytokine; secreted ligand; curators' verdict: incorrect; PMID 32515349, 11266516, 16189514
Eng (Endoglin): listed by Baccin 2020, Cain 2020, ConnectomeDB2025, LIANA mouse consensus, NicheNet v1, OmniPath ligrecextra, Skelly 2018; inferred from the human pair; predicted; Cytokine; secreted ligand; curators' verdict: correct; PMID 9872992, 16189514
Tgfbr3 (Transforming growth factor beta receptor type 3): listed by Baccin 2020, Cain 2020, CellTalkDB, ConnectomeDB2025, LIANA mouse consensus, NicheNet v1, Skelly 2018; inferred from the human pair; predicted; Cytokine; secreted ligand; curators' verdict: correct; PMID 10746731
Bambi (BMP and activin membrane-bound inhibitor homolog): listed by Baccin 2020, Cain 2020, LIANA mouse consensus, NicheNet v1, OmniPath ligrecextra, Skelly 2018; stimulation; Cytokine; secreted ligand; curators' verdict: incorrect; PMID 10918299
Acvr1c (Activin receptor type-1C): listed by CellTalkDB, ConnectomeDB2025, NicheNet v1, OmniPath ligrecextra; inferred from the human pair; predicted; stimulation; PMID 15196700
Smad3 (SMAD family member 3): listed by LIANA mouse consensus, OmniPath ligrecextra; PMID 32196115
A0A0R4J097: listed by OmniPath ligrecextra; PMID 10746731
Actr2 (Actin-related protein 2): listed by LIANA mouse consensus
Acvr1b+Acvr2a: listed by CellChatDB v2; ACTIVIN signalling; secreted signaling; KEGG: mmu04350
Acvr1b+Acvr2b: listed by CellChatDB v2; ACTIVIN signalling; secreted signaling; KEGG: mmu04350
Acvrl1 (Activin receptor type-1-like): listed by NicheNet v1; predicted
Bmpr2 (Bone morphogenetic protein receptor type-2): listed by ConnectomeDB2025; inferred from the human pair; PMID 12493742, 35643319
Gdf1 (Embryonic growth/differentiation factor 1): listed by OmniPath ligrecextra; inhibition
Gdf3 (Growth/differentiation factor 3): listed by OmniPath ligrecextra; inhibition
Nodal (Nodal): listed by OmniPath ligrecextra; inhibition
Q91YU7: listed by OmniPath ligrecextra; inhibition
Tgfb1 (Transforming growth factor beta-1 proprotein): listed by OmniPath ligrecextra; inhibition
Tgfb2 (Transforming growth factor beta-2 proprotein): listed by OmniPath ligrecextra; inhibition
Tgfbr1 (TGF-beta receptor type-1): listed by CellTalkDB; PMID 17192514

Ligand: Inhba
Protein name: Inhibin beta A chain